A) Protein-protein interaction analysis of 524 AD-related proteins revealed two large protein clusters: the APP network (14 yellow nodes) and the CAD network (11 red nodes)
Drug Repositioning for Alzheimer’s Disease Based on Systematic ‘omics’ Data Mining. Ming Zhang, et al. PLoS One. 2016;11(12):e0168812. PMC5179106, F3

A) Protein-protein interaction analysis of 524 AD-related proteins revealed two large protein clusters: the APP network (14 yellow nodes) and the CAD network (11 red nodes). B) The functional enrichment analysis found that five proteins (labeled with red stars) of the CAD network are involved in the “Alanine, Aspartate and Glutamate Metabolism” pathway (CAD, GAD1, GAD2, GFPT1, GFPT2). The figure was generated based on the results obtained by the David online tool and the KEGG database.

Automatic matches of the figure's words to Homo sapiens gene names (unchecked): CAD, GAD1, GAD2, GFPT2, GFPT1
